Type: protein
Organism: Homo sapiens

Targets:
1. [this protein] up-regulates the activity of SOD3. PMID 29301787
2. [this protein] up-regulates the quantity of copper(1+) (small molecule) by relocalization. PMID 28389643

Regulator: ATP7A
Identifier: Q04656
Protein name: Copper-transporting ATPase 1